galactose-1-phosphate thymidylyltransferase
EC 2.7.7.32
Class: Transferases > Transferring phosphorus-containing groups > Nucleotidyltransferases
Systematic name: dTTP:alpha-D-galactose-1-phosphate thymidylyltransferase
Also called: dTDP galactose pyrophosphorylase; galactose 1-phosphate thymidylyl transferase; thymidine diphosphogalactose pyrophosphorylase; thymidine triphosphate:alpha-D-galactose 1-phosphate thymidylyltransferase

Reaction:
dTTP + alpha-D-galactose 1-phosphate = diphosphate + dTDP-galactose

Reactions in KEGG:
dTTP + alpha-D-Galactose 1-phosphate <=> Diphosphate + dTDP-galactose (R02329)

Substrates:
dTTP; alpha-D-galactose 1-phosphate

Products:
diphosphate; dTDP-galactose

History:
EC 2.7.7.32 created 1972

References:
PAZUR JH and ANDERSON JS. THYMIDINE TRIPHOSPHATE: ALPHA-D-GALACTOSE  1-PHOSPHATE THYMJ 1-PHOSPHATE THYMIDYLYLTRANSFERASE FROM STREPTOCOCCUS FAECALIS GROWN ON D-GALACTOSE. J Biol Chem 238:3155-60 (1963) PMID:14085355
